Category: PLAC1
Organism: Homo sapiens
Source: UniProt family, family

Members (6):
OOSP1, OOSP2, OOSP3, OOSP4A, OOSP4B, PLAC1